A KEGG ortholog group

Functional classification
KEGG Orthology (KO) > Brite Hierarchies > Protein families: genetic information processing > Ubiquitin system
Ubiquitin system > Ubiquitin ligases (E3) > Single Ring-finger type E3 > TRIM/RBCC proteins

This ortholog is tripartite motif-containing protein 6/22/34.
KEGG ortholog K11999
Symbol: TRIM6_22_34

Genes in model organisms
Homo sapiens (human): TRIM22, TRIM6, TRIM6-TRIM34, TRIM34
Mus musculus (house mouse): Trim34b, Trim6, Trim34a
Rattus norvegicus (rat): Trim34, Trim6

References
Eldin P et al. TRIM22 E3 ubiquitin ligase activity is required to mediate antiviral activity against encephalomyocarditis virus. J Gen Virol 90:536-45 (2009) doi:10.1099/vir.0.006288-0
